3-O-(alpha-L-fucosyl)-L-threonyl-[protein] + UDP-alpha-D-glucose = 3-O-(beta-D-glucosyl-(1->3)-alpha-L-fucosyl)-L-threonyl-[protein] + UDP + H(+)
Rhea reaction RHEA:70547

Participants:
- 3-O-(alpha-L-fucosyl)-L-threonyl-[protein]: GENERIC:17915; reactive part 3-O-(alpha-L-fucosyl)-L-threonyl residue (CHEBI:189631)
- UDP-alpha-D-glucose [UDP-α-D-glucose(2−)]: CHEBI:58885; formula C15H22N2O17P2, charge -2; SMILES O=c1ccn([C@@H]2O[C@H](COP(=O)([O-])OP(=O)([O-])O[C@H]3O[C@H](CO)[C@@H](O)[C@H](O)[C@H]3O)[C@@H](O)[C@H]2O)c(=O)[nH]1
- 3-O-(beta-D-glucosyl-(1->3)-alpha-L-fucosyl)-L-threonyl-[protein]: GENERIC:17927; reactive part 3-O-(beta-D-glucosyl-(1->3)-alpha-L-fucosyl)-L-threonyl residue (CHEBI:189636)
- UDP [UDP(3−)]: CHEBI:58223; formula C9H11N2O12P2, charge -3; SMILES O=c1ccn([C@@H]2O[C@H](COP(=O)([O-])OP(=O)([O-])[O-])[C@@H](O)[C@H]2O)c(=O)[nH]1
- H(+) [hydron]: CHEBI:15378; formula H, charge 1; SMILES [H+]
Reaction SMILES (left to right): *N[C@H](C(*)=O)[C@@H](C)O[C@@H]1O[C@@H](C)[C@@H](O)[C@@H](O)[C@@H]1O.O=C1C=CN([C@@H]2O[C@H](COP(=O)([O-])OP(=O)([O-])O[C@H]3O[C@H](CO)[C@@H](O)[C@H](O)[C@H]3O)[C@@H](O)[C@H]2O)C(=O)N1>>*N[C@H](C(*)=O)[C@@H](C)O[C@@H]1O[C@@H](C)[C@@H](O)[C@@H](O[C@@H]2O[C@H](CO)[C@@H](O)[C@H](O)[C@H]2O)[C@@H]1O.O=C1C=CN([C@@H]2O[C@H](COP(=O)([O-])OP(=O)([O-])[O-])[C@@H](O)[C@H]2O)C(=O)N1.[H+]
Status: approved, chemically balanced.
Gene Ontology function: GO:0160265 O-fucosylpeptide 3-beta-glucosyltransferase activity
Cross-references: KEGG R09316

Enzymes curated in Swiss-Prot (2 proteins, 2 organisms):
- Homo sapiens (Human): B3GLCT, Beta-1,3-glucosyltransferase (Q6Y288; physiological direction left-to-right; experimental; PMID:16899492)
- Mus musculus (Mouse): B3glct, Beta-1,3-glucosyltransferase (Q8BHT6; physiological direction left-to-right; by similarity)

Literature: PMID:17032646, PMID:16899492
